PRRG1: pathway-derived functional interactions
Reactome functional interaction network. Organism: Homo sapiens.

PRRG1 is acted on by [expression control] RARB.